A glycan

Properties
Mass: 1288.1 (Cer)
Composition: (Gal)2 (GalNAc)1 (Glc)1 (Neu5Ac)1 (Neu5Gc)1 (Cer)1

This glycan is GD1b.
KEGG glycan G02755
Also called: (Gal)2 (GalNAc)1 (Glc)1 (Neu5Ac)1 (Neu5Gc)1 (Cer)1

Cross-references
CCSD
GlyTouCan: G03457IA
JCGGDB: JCGG-STR031237
